Curated chemical-gene interactions, Comparative Toxicogenomics Database
Organism: Gallus gallus

Interactions in context:
- the compound inhibits the reaction [[6-fluorotestosterone co-treated with Norgestrel] binds to and results in increased activity of AR protein] (PMID 33049310)
- the compound binds to and results in increased activity of ESR1 protein (PMID 33049310)

Compound: chloroxylenol (MeSH C007027)
